Relations of Homo sapiens ZNF787 in Comparative Toxicogenomics Database, through Pathway Commons
This database curates links between chemicals and genes. Its gene-to-gene pairs are inferred by rule, often only because both genes are linked to the same chemical, so the cited papers may not show a direct effect.

ZNF787 has its expression controlled by INS [PMID 28628672].
ZNF787 is affected by 2,3,7,8-tetrachlorodibenzodioxine [PMID 29704546]; 3-isobutyl-1-methyl-7H-xanthine [PMID 28628672]; Arsenic [PMID 25304211]; CH-223191 [PMID 29704546]; FR900359 [PMID 37730182]; N(alpha)-methyl-L-tryptophan [PMID 31054353]; benzo[a]pyrene [PMID 27901495]; benzo[e]pyrene [PMID 30157460]; bisphenol F [PMID 28628672]; bortezomib [PMID 20977926]; cisplatin [PMID 27392435]; dexamethasone [PMID 28628672]; doxorubicin [PMID 29803840]; indometacin [PMID 28628672]; ivermectin [PMID 32959892]; methapyrilene [PMID 30157460]; ozone [PMID 35430440]; trichostatin A [PMID 28542535]; valproic acid [PMID 29154799, 37505509].